Enzyme: phenylacetate---CoA ligase
EC 6.2.1.30
Class: Ligases > Forming carbon-sulfur bonds > Acid-thiol ligases
Systematic name: phenylacetate:CoA ligase (AMP-forming)
Also called: phenacyl coenzyme A synthetase; phenylacetyl-CoA ligase; PA-CoA ligase; phenylacetyl-CoA ligase (AMP-forming)

## Reaction
ATP + phenylacetate + CoA = AMP + diphosphate + phenylacetyl-CoA

## Reactions in KEGG
ATP + Phenylacetic acid + CoA <=> AMP + Diphosphate + Phenylacetyl-CoA (R02539)

## Substrates
ATP; phenylacetate; CoA

## Products
AMP; diphosphate; phenylacetyl-CoA

## Pathways
Phenylalanine metabolism (map00360)
Metabolic pathways (map01100)
Microbial metabolism in diverse environments (map01120)

## Comment
Also acts, more slowly, on acetate, propanoate and butanoate, but not on hydroxy derivatives of phenylacetate and related compounds.

## Orthologs
phenylacetate-CoA ligase (paaK, K01912): E. coli paaK

## History
EC 6.2.1.30 created 1992 (EC 6.2.1.21 created 1986, incorporated 2001)

## References
Martinez-Blanco H et al. Purification and biochemical characterization of phenylacetyl-CoA ligase from Pseudomonas putida. A specific enzyme for the catabolism of phenylacetic acid. J Biol Chem 265:7084-90 (1990) PMID:2324116
